Complex: Ccd1-Mekk4 complex
Organism: Mus musculus
Source: CORUM 5.0

Subunits:
- Dixdc1
- Map3k4